Cell Junctions;Cytosol
Organism: Homo sapiens
Source: HPA subcellular, main location

Members (6):
- EFCAB11, NECTIN3, PARD6B, SLC6A6, TP53BP2, TSPAN6